# non-chaperonin molecular chaperone ATPase
EC 5.6.1.10
Class: Isomerases > Isomerases altering macromolecular conformation > Enzymes altering polypeptide conformation or assembly
Systematic name: ATP phosphohydrolase (polypeptide-unfolding)/depolymerizing
Also called: molecular chaperone Hsc70 ATPase

[Reaction]
(1) ATP + H2O + a folded polypeptide = ADP + phosphate + a partially unfolded polypeptide
(2) ATP + H2O + (polypeptide)n = ADP + phosphate + n polypeptide

[Substrates]
ATP; H2O; folded polypeptide; (polypeptide)n

[Products]
ADP; phosphate; partially unfolded polypeptide; polypeptide

[Comment]
This is a highly diverse group of enzymes that perform many functions that are similar to those of chaperonins. They comprise a number of heat-shock-cognate proteins. They are also active in clathrin uncoating and in the oligomerization of actin. Chaperone binding to exposed hydrophobic segments in polypeptide substrates leads to an ATPase-dependent localized (minor) structural unfolding and a concomitant stabilization against misfolding and aggregation.

[Orthologs]
endoplasmic reticulum chaperone BiP (HSPA5, BIP, K09490): human HSPA5; budding yeast KAR2; Arabidopsis BIP3, BIP1, BIP2
ATPase family gene 2 protein homolog B (AFG2B, SPATA5L1, K26051): human AFG2B

[History]
EC 5.6.1.10 created 2000 as 3.6.4.10, transferred 2025 to EC 5.6.1.10

[References]
Sadis S and Hightower LE. Unfolded proteins stimulate molecular chaperone Hsc70 ATPase by accelerating ADP/ATP exchange. Biochemistry 31:9406-12 (1992) PMID:1356434
Blond-Elguindi S et al. Peptide-dependent stimulation of the ATPase activity of the molecular chaperone BiP is the result of conversion of oligomers to active monomers. J Biol Chem 268:12730-5 (1993) PMID:8509407
Wawrzynow A et al. The ClpX heat-shock protein of Escherichia coli, the ATP-dependent substrate specificity component of the ClpP-ClpX protease, is a novel molecular chaperone. EMBO J 14:1867-77 (1995) PMID:7743994
Sriram M et al. Human Hsp70 molecular chaperone binds two calcium ions within the ATPase domain. Structure 5:403-14 (1997) PMID:9083109
Finka A et al. Experimental Milestones in the Discovery of Molecular Chaperones as Polypeptide Unfolding Enzymes. Annu Rev Biochem 85:715-42 (2016) PMID:27050154
